Skin cancer biology and barriers to treatment: Recent applications of polymeric micro/nanostructures
Skin cancer biology and barriers to treatment: Recent applications of polymeric micro/nanostructures. Nazeer Hussain Khan, et al. J Adv Res. 2022 Feb;36:223-247. PMC8799916, F2

(A) Hedgehog signalling mechanisms in onset of basal cell carcinoma. a) In the absence of SHH ligand, HH signalling is inactive and receptor patched 1 inhibit SMO action that allow SUFO to hold GLI1 in cytoplasm and prevents its signalling for the transcription GLI target proteins. b) Binding of SHH ligand activates the SMO that activates the SMO and allows SUFO to release the GLi1 for its action in nucleus. c) Any functional mutation in pathed1 (red cross) or activating mutation in (green cross) initiate HH pathway in the absence of ligand that leads to tumor formation. (B) Key signalling pathways involved in squamous cell carcinogenesis followed by UVB exposure-mutations. Block arrows are indication of activation of protein while red T-bars shows inhibitory relationship.

Text mining of the figure suggests these Homo sapiens genes: SMO, GLI2, GLI3, BAX, BAD, EGFR, FYN, SRC, PSS
